Organism: Mus musculus

Ligands in cell-cell communication lists:
1. Adenosine triphosphate: listed by MEBOCOST; metabolite receptor; PMID 24335194
2. Agt (Angiotensinogen): listed by NicheNet v1; predicted
3. Avp (Vasopressin-neurophysin 2-copeptin): listed by NicheNet v1; predicted
4. Cck (Cholecystokinin): listed by NicheNet v1; predicted
5. Edn1 (Endothelin-1): listed by NicheNet v1; predicted
6. Edn2 (Endothelin-2): listed by NicheNet v1; predicted
7. Edn3 (Endothelin-3): listed by NicheNet v1; predicted
8. F2 (Prothrombin): listed by NicheNet v1; predicted
9. Gast (Gastrin): listed by NicheNet v1; predicted
10. Gcg (Pro-glucagon): listed by NicheNet v1; predicted
11. Ghrl (Appetite-regulating hormone): listed by NicheNet v1; predicted
12. Gnrh1 (Progonadoliberin-1): listed by NicheNet v1; predicted
13. Grp (Gastrin-releasing peptide): listed by NicheNet v1; predicted
14. Hcrt (Hypocretin neuropeptide precursor): listed by NicheNet v1; predicted
15. Nmb (Neuromedin-B): listed by NicheNet v1; predicted
16. Npff (Pro-FMRFamide-related neuropeptide FF): listed by NicheNet v1; predicted
17. Nts (Neurotensin/neuromedin N): listed by NicheNet v1; predicted
18. Oxt (Oxytocin-neurophysin 1): listed by NicheNet v1; predicted
19. Pmch (Pro-MCH): listed by NicheNet v1; predicted
20. Prok1 (Prokineticin-1): listed by NicheNet v1; predicted
21. Qrfp (Orexigenic neuropeptide QRFP): listed by NicheNet v1; predicted
22. Saa1 (Serum amyloid A-1 protein): listed by NicheNet v1; predicted
23. Trh (Pro-thyrotropin-releasing hormone): listed by NicheNet v1; predicted
24. Uridine triphosphate: listed by MEBOCOST; metabolite receptor; PMID 24335194
25. Uts2 (Urotensin-2): listed by NicheNet v1; predicted
26. Uts2b (Urotensin-2B): listed by NicheNet v1; predicted
27. Xcl1 (Lymphotactin): listed by NicheNet v1; predicted

Receptor: P2ry2
Protein name: P2Y purinoceptor 2